Zc3h10 (zinc finger CCCH type containing 10)
Mus musculus, PhosphoSitePlus regulatory sites

Protein type: DNA-binding
UniProt: Q8R205

Modified sites with a known effect (1):
- S126 phosphorylation: VAAGLGLsPADLPNG | function: molecular association, regulation | process: transcription, induced | other binding: DNA (induced) | note: induces binding to UCP1 promoters | PMID 31775033
